Major regulatory mechanisms impacting the extended leucine pathway of S
Leucine Biosynthesis in Fungi: Entering Metabolism through the Back Door. Gunter B. Kohlhaw. Microbiol Mol Biol Rev. 2003 Mar;67(1):1-15. PMC150519, F4

Major regulatory mechanisms impacting the extended leucine pathway of S. cerevisiae. For abbreviations of intermediates and the protein products of the genes shown, see the legend to Fig. . See the text for further explanation.
